MNXR96315: Bis-molybdopterin guanine dinucleotide synthase (single GDP)

Reaction: Bis-molybdenum cofactor + GTP = diphosphate + Bis-molybdopterin mono-guanine dinucleotide
Not balanced or not checked.
Compounds:
- Bis-molybdenum cofactor (MNXM1101270; biggM:bmoco)
- GTP (MNXM1103553; chebi:37565), C10H12N5O14P3, charge -4, SMILES NC1=NC2=C(N=CN2[C@@H]2O[C@H](COP(=O)([O-])OP(=O)([O-])OP(=O)([O-])[O-])[C@@H](O)[C@H]2O)C(=O)N1
- diphosphate (MNXM11; chebi:33019), HO7P2, charge -3, SMILES [H]OP(=O)([O-])OP(=O)([O-])[O-]
- Bis-molybdopterin mono-guanine dinucleotide (MNXM148110; biggM:bmoco1gdp)

The same reaction in each source database:
- BiGG BMOGDS1 (Bis-molybdopterin guanine dinucleotide synthase (single GDP)): Bis-molybdopterin mono-guanine dinucleotide + Diphosphate = Bis-molybdenum cofactor + GTP C10H12N5O14P3 + H+
